iron(III) salmochelin esterase
Rhea reaction RHEA:60396

Enzyme classification: EC 3.1.1.109, iron(III) salmochelin esterase
Equation: Fe(III)-{N-(2,3-dihydroxybenzoyl)-L-seryl-[N-(C-5-[deoxy-beta-D-glucosyl]-2,3-dihydroxybenzoyl)-L-serine]2} + H2O + H(+) = Fe(III)-[N-(C-5-[deoxy-beta-D-glucosyl]-2,3-dihydroxybenzoyl)-L-serine]2 + N-(2,3-dihydroxybenzoyl)-L-serine
Left side:
- Fe(III)-{N-(2,3-dihydroxybenzoyl)-L-seryl-[N-(C-5-[deoxy-beta-D-glucosyl]-2,3-dihydroxybenzoyl)-L-serine]2} [Fe(III)-{N-(2,3-dihydroxybenzoyl)-L-seryl-[N-(C-5-[deoxy-β-D-glucosyl]-2,3-dihydroxybenzoyl)-L-serine]2}(4−)]: CHEBI:143773; formula C42H42FeN3O26, charge -4; SMILES O=C1N[C@H](C(=O)[O-])COC(=O)[C@@H]2COC(=O)[C@H](CO)NC(=O)c3cccc4c3O[Fe-3]35(Oc6cc([C@@H]7O[C@H](CO)[C@@H](O)[C@H](O)[C@H]7O)cc1c6O3)(O4)Oc1cc([C@@H]3O[C@H](CO)[C@@H](O)[C@H](O)[C@H]3O)cc(c1O5)C(=O)N2
- H2O [water]: CHEBI:15377; formula H2O, charge 0; SMILES O
- H(+) [hydron]: CHEBI:15378; formula H, charge 1; SMILES [H+]
Right side:
- Fe(III)-[N-(C-5-[deoxy-beta-D-glucosyl]-2,3-dihydroxybenzoyl)-L-serine]2 [Fe(III)-[N-(C-5-[deoxy-β-D-glucosyl]-2,3-dihydroxybenzoyl)-L-serine]2(2−)]: CHEBI:143776; formula C32H35FeN2O21, charge -2; SMILES O=C1N[C@H](C(=O)[O-])COC(=O)[C@H](CO)NC(=O)c2cc([C@@H]3O[C@H](CO)[C@@H](O)[C@H](O)[C@H]3O)cc3c2O[Fe-]2(Oc4cc([C@@H]5O[C@H](CO)[C@@H](O)[C@H](O)[C@H]5O)cc1c4O2)O3
- N-(2,3-dihydroxybenzoyl)-L-serine [N-(2,3-dihydroxybenzoyl)-L-serinate]: CHEBI:58154; formula C10H10NO6, charge -1; SMILES O=C(N[C@@H](CO)C(=O)[O-])c1cccc(O)c1O
Reaction SMILES (left to right): O=C1N[C@H](C(=O)[O-])COC(=O)[C@@H]2COC(=O)[C@H](CO)NC(=O)C3=C4O[Fe-3]56(OC7=CC([C@@H]8O[C@H](CO)[C@@H](O)[C@H](O)[C@H]8O)=CC1=C7O5)(OC4=CC=C3)OC1=CC([C@@H]3O[C@H](CO)[C@@H](O)[C@H](O)[C@H]3O)=CC(=C1O6)C(=O)N2.[H]O[H].[H+]>>O=C1N[C@H](C(=O)[O-])COC(=O)[C@H](CO)NC(=O)C2=C3O[Fe-]4(OC5=CC([C@@H]6O[C@H](CO)[C@@H](O)[C@H](O)[C@H]6O)=CC1=C5O4)OC3=CC([C@@H]1O[C@H](CO)[C@@H](O)[C@H](O)[C@H]1O)=C2.O=C(N[C@@H](CO)C(=O)[O-])C1=CC=CC(O)=C1O
Status: approved, chemically balanced.
Cross-references: MetaCyc RXN-20011

Enzymes curated in Swiss-Prot (1 proteins, 1 organisms):
- Escherichia coli O6:H1 (strain CFT073 / ATCC 700928 / UPEC): iroD, Iron(III) salmochelin esterase (A0A0H2V660; experimental; PMID:16076215)

Literature: PMID:16076215
